# 3-oxolauroyl-CoA
Type: small molecule
Organism: Homo sapiens
Identifier: CHEBI:27868

Curated causal relations that act on it:
HADH (Hydroxyacyl-coenzyme A dehydrogenase, mitochondrial) up-regulates the quantity of 3-oxolauroyl-CoA (small molecule) by chemical modification.
  Evidence (PMID 16176262; Homo sapiens): 3-Hydroxyacyl-CoA dehydrogenase (HAD) functions in mitochondrial fatty acid beta-oxidation by catalyzing the oxidation of straight chain 3-hydroxyacyl-CoAs.

(S)-3-hydroxylauroyl-CoA (small molecule) up-regulates the quantity of 3-oxolauroyl-CoA (small molecule) as its precursor.
  Evidence (PMID 16176262; Homo sapiens): 3-Hydroxyacyl-CoA dehydrogenase (HAD) functions in mitochondrial fatty acid beta-oxidation by catalyzing the oxidation of straight chain 3-hydroxyacyl-CoAs.

Trifunctional enzyme (complex: HADHA, HADHB) down-regulates the quantity of 3-oxolauroyl-CoA (small molecule) by chemical modification.
  Evidence (PMID 29551309; Homo sapiens): The second step in the β-oxidation of fatty acids is the hydration of the trans-double bond to generate a 3-l-hydroxyacyl-coA ester, catalyzed by enoyl-coA hydratase. In the third step, 3-l-hydroxyacyl-coA dehydrogenase catalyzes the oxidation of the 3-l-hydroxyacyl-coA ester to a 3-ketoacyl-coA intermediate while NADH is generated from NAD+. The fourth and final step is the thiolytic cleavage of the chain by a ketothiolase, generating acetyl-coA and a fatty-acyl-coA two carbon atoms shorter. This shortened acyl-coA ester may start again the oxidation cycle. (Fig. 3) In humans, a single enzyme catalyzes the three last steps in the β-oxidation of long-chain fatty acids, the mitochondrial trifunctional protein (MTP) complex